# Candesartan cilexetil Predicted Metabolism Pathway new (PW175988)

Organism: Homo sapiens
Category: Metabolic

## Summary
Metabolites of Candesartan cilexetil are predicted with biotransformer.

## Proteins
Cytochrome P450 3A4 (CYP3A4, P08684)

## Compounds and other labels in the diagram
Candesartan; Liver

## References
PMID 35536252